Ubc13-Rnf8 (E3 ligase ube2n-rnf8)
Signalling relations curated in SPIKE. Organism: Homo sapiens.
E3 ligase ube2n-rnf8 Mol Cell. 2007 Dec 14;28(5):739-45.The DNA damage response: ten years after. Harper JW, Elledge SJ.

Complex with members: RNF8, UBE2N
Upstream: MDC1 activates (+) Ubc13-Rnf8 by transcription regulation, acting on RNF8 [Harper 2007, PMID 18082599]
Upstream: HERC2 activates (+) Ubc13-Rnf8 by physical interaction, acting on RNF8 [Bekker-Jensen 2010, PMID 20023648]
Downstream: Ubc13-Rnf8 activates (+) H2A by ubiquitination, acting on H2AZ1 [Marteijn 2009, PMID 19797077]
Downstream: Ubc13-Rnf8 activates (+) H2AX by ubiquitination [Harper 2007, PMID 18082599]